Pathway: dUMP biosynthesis
Organism: Thermoanaerobacter sp. (strain X514)

Class: Pyrimidine metabolism

Sub-pathway: dUMP from dCTP (dUTP route)
Step 2 of 2: Deoxyuridine 5'-triphosphate nucleotidohydrolase, gene dut (Teth514_1636), UniProt B0K1C7, EC 3.6.1.23
  dUTP + H2O = dUMP + diphosphate + H(+) [RHEA:10248]
  Cofactors: Mg(2+)
  Function: This enzyme is involved in nucleotide metabolism: it produces dUMP, the immediate precursor of thymidine nucleotides and it decreases the intracellular concentration of dUTP so that uracil cannot be incorporated into DNA.
  Evidence for the pathway: by sequence model
